Automatic matches of the figure's words to Homo sapiens gene names (unchecked): CHI3L1, AN, AKT1, AKT2, AKT3, IL6, IL1A, IL1B, TJP1

Caption: We identified the key target gene, CHI3L1, which was significantly upregulated in the intestinal tissues of both affected children and model mice from the GEO database. We conducted validations at both the cellular and animal levels, demonstrating that the inhibition or knockdown of CHI3L1 significantly reduced the severity of NEC. Mechanistic investigations revealed that the knockdown of CHI3L1 inhibited the PI3K-Akt-FoxO1 signalling pathway, alleviating excessive autophagy in intestinal epithelial cells, and subsequently reducing injury and inflammatory responses. Moreover, clinical studies indicated that high serum levels of CHI3L1 in children correlate with increased incidence and severity of NEC, as well as with DAAS, CRP, PCT, RDW, and LDH
Paper: Inhibition of CHI3L1 attenuates excessive autophagy in intestinal epithelial cells to reduce the severity of necrotizing enterocolitis. Yihui Li, et al. Cell Death Discov. 2025;11(NA). PMC11972288, F6
Pathway figure: Mechanistic and clinical studies on the possible involvement of CHI3L1 in intestinal epithelial injury in NEC
